MNXR123435: RXN1A0-6316.c

Reaction: a reduced two electron carrier (MNXM36) + (S)-DNPA (MNXM6021) = 5-deoxy-dihydrokalafungin (MNXM730789) + Acceptor (MNXM8975)
Not balanced or not checked.

The same reaction in each source database:
- MetaCyc RXN1A0-6316: (S)-DNPA + a reduced two electron carrier => 5-deoxy-dihydrokalafungin + an oxidized electron carrier
- ModelSEED rxn26495 (RXN1A0-6316.c): (S)-DNPA + Donor-H2 = 5-Deoxodihydrokalafungin + Acceptor
